Protein: GIT2 (GIT ArfGAP 2)
Species: Gallus gallus
Database: PhosphoSitePlus regulatory sites
Protein type: GAP; GAP, ARF; Motility/polarity/chemotaxis
UniProt: Q9Y621

Modified sites with a known effect (3):
- Y286 phosphorylation: EELAMYVyDEVDRRE | domain GIT_SHD | function: molecular association, regulation; intracellular localization | process: cell adhesion, altered | protein binding: PXN (induced) | PMID 16000375
- Y392 phosphorylation: QDNDQPDyDSVASDE | function: molecular association, regulation; intracellular localization | process: cell adhesion, altered | protein binding: PXN (induced) | PMID 16000375
- Y592 phosphorylation: SSVPESDyDNTTASL | function: molecular association, regulation; intracellular localization | process: cell adhesion, altered | protein binding: PXN (induced) | PMID 16000375
